mycocyclosin biosynthesis

Source: MetaCyc pathway diagram

Identifier: PWY-7236

Processes:
1. 2 an L-tyrosyl-[tRNATyr] => 2 a tRNATyr + cyclo-(L-tyrosyl-L-tyrosyl) + 2 H+
   catalysed by: MT2335
2. H+ + NADPH + cyclo-(L-tyrosyl-L-tyrosyl) + O2 => 2 H2O + NADP+ + mycocyclosin
   catalysed by: Rv2276
